Organism: Homo sapiens
Source: CollecTRI
Content: signed transcription factor to target gene interactions collected from curated and text-mined resources

Activated targets (2):
- NANOG (Nanog homeobox): ExTRI, NTNU curated; PMID 20872845
- NPPA (natriuretic peptide A): ExTRI, GEREDB, NTNU curated; PMID 17468179

Targets with no sign in the literature, counted as activated by default (2):
- ACTA1 (actin alpha 1, skeletal muscle): NTNU curated; PMID 17468179
- HESX1 (HESX homeobox 1): TRRUST; PMID 17468179

Transcription factor: ZIC3 (Zic family zinc finger 3)
